Peptidoglycan biosynthesis in Desulforudis audaxviator (strain MP104C)

Class: Cell wall biogenesis

Member: D-alanine--D-alanine ligase, gene ddl (Daud_1240), UniProt B1I3W6, EC 6.3.2.4
  2 D-alanine + ATP = D-alanyl-D-alanine + ADP + phosphate + H(+) [RHEA:11224]
  Cofactors: Mg(2+), Mn(2+)
  Location: Cytoplasm
  Function: Cell wall formation.
  Evidence for the pathway: by sequence model
Member: Phospho-N-acetylmuramoyl-pentapeptide-transferase, gene mraY (Daud_1439), UniProt B1I4C7, EC 2.7.8.13
  UDP-N-acetyl-alpha-D-muramoyl-L-alanyl-gamma-D-glutamyl-meso-2,6-diaminopimeloyl-D-alanyl-D-alanine + di-trans,octa-cis-undecaprenyl phosphate = di-trans,octa-cis-undecaprenyl diphospho-N-acetyl-alpha-D-muramoyl-L-alanyl-D-glutamyl-meso-2,6-diaminopimeloyl-D-alanyl-D-alanine + UMP [RHEA:28386]
  Cofactors: Mg(2+)
  Location: Cell membrane; Multi-pass membrane protein
  Evidence for the pathway: by sequence model
Member: UDP-N-acetylglucosamine--N-acetylmuramyl-(pentapeptide) pyrophosphoryl-undecaprenol N-acetylglucosamine transferase, gene murG (Daud_1436), UniProt B1I4C4, EC 2.4.1.227
  di-trans,octa-cis-undecaprenyl diphospho-N-acetyl-alpha-D-muramoyl-L-alanyl-D-glutamyl-meso-2,6-diaminopimeloyl-D-alanyl-D-alanine + UDP-N-acetyl-alpha-D-glucosamine = di-trans,octa-cis-undecaprenyl diphospho-[N-acetyl-alpha-D-glucosaminyl-(1->4)]-N-acetyl-alpha-D-muramoyl-L-alanyl-D-glutamyl-meso-2,6-diaminopimeloyl-D-alanyl-D-alanine + UDP + H(+) [RHEA:31227]
  Location: Cell membrane; Peripheral membrane protein; Cytoplasmic side
  Function: Cell wall formation. Catalyzes the transfer of a GlcNAc subunit on undecaprenyl-pyrophosphoryl-MurNAc-pentapeptide (lipid intermediate I) to form undecaprenyl-pyrophosphoryl-MurNAc-(pentapeptide)GlcNAc (lipid intermediate II).
  Evidence for the pathway: by sequence model
Member: Glutamate racemase, gene murI (Daud_1508), UniProt B1I4X2, EC 5.1.1.3
  L-glutamate = D-glutamate [RHEA:12813]
  Function: Provides the (R)-glutamate required for cell wall biosynthesis.
  Evidence for the pathway: by sequence model
